Human-GEM: Chondroitin / heparan sulfate biosynthesis
Organism: Homo sapiens
45 reactions and 43 genes.

reaction | equation | compartment | EC | gene rule | PMID
protein xylosyltransferase ([protein]-L-serine) | [protein]-L-serine + UDP-xylose -> H+ + UDP + Xyl-L-Ser-[protein] | endoplasmic reticulum | 2.4.2.26 | XYLT2 or XYLT1 | -
beta-1,4-galactosyltransferase (UDP-galactose) | UDP-galactose + Xyl-L-Ser-[protein] -> Gal-Xyl-L-Ser-[protein] + H+ + UDP | Golgi apparatus | 2.4.1.133 | B4GALT7 | -
beta-1,3-galactosyltransferase (Gal-Xyl-L-Ser-[protein]) | Gal-Xyl-L-Ser-[protein] + UDP-galactose -> Gal2-Xyl-L-Ser-[protein] + H+ + UDP | Golgi apparatus | 2.4.1.134 | B3GALT6 | -
beta-1,3-glucuronyltransferase (Gal2-Xyl-L-Ser-[protein]) | Gal2-Xyl-L-Ser-[protein] + UDP-glucuronate -> 3-beta-D-glucuronosyl-3-beta-D-galactosyl-4-beta-D-galactosyl-O-beta-D-xylosylprotein + H+ + UDP | Golgi apparatus | 2.4.1.135 | B3GAT1 or B3GAT2 or B3GAT3 | -
glucuronylgalactosylproteoglycan 4-beta-N-acetylgalactosaminyltransferase | 3-beta-D-glucuronosyl-3-beta-D-galactosyl-4-beta-D-galactosyl-O-beta-D-xylosylprotein + UDP-N-acetyl-D-galactosamine -> chondroitin sulfate precursor (GalNAc-GlcA-(Gal)2-Xyl-L-Ser (protein)) + H+ + UDP | Golgi apparatus | 2.4.1.174 | CSGALNACT1 or CSGALNACT2 | -
chondroitin 4-sulfotransferase | chondroitin sulfate precursor (GalNAc-GlcA-(Gal)2-Xyl-L-Ser (protein)) + 2 PAPS -> chondroitin sulfate A (GalNAc4S-GlcA), B (IdoA2S-GalNAc4S), and E (GalNAc4,6diS-GlcA), precursor 1 + 2 H+ + 2 PAP | Golgi apparatus | 2.8.2.5, 2.8.2.35 | CHST12 or CHST14 or CHST11 or CHST13 | -
carbohydrate sulfotransferase (chondroitin sulfate A (GalNAc4S-GlcA), B (IdoA2S-GalNAc4S), and E (GalNAc4,6diS-GlcA), precursor 1) | chondroitin sulfate A (GalNAc4S-GlcA), B (IdoA2S-GalNAc4S), and E (GalNAc4,6diS-GlcA), precursor 1 + 2 PAPS -> chondroitin sulfate E (GalNAc4,6diS-GlcA), precursor 2 + 2 H+ + 2 PAP | Golgi apparatus | 2.8.2.17 | CHST7 | -
glucuronosyl-N-acetylgalactosaminyl-proteoglycan 4-beta-N-acetylgalactosaminyltransferase | chondroitin sulfate E (GalNAc4,6diS-GlcA), precursor 2 + UDP-glucuronate -> chondroitin sulfate E (GalNAc4,6diS-GlcA), precursor 3 + H+ + UDP | Golgi apparatus | 2.4.1.175, 2.4.1.226 | CHPF2 or CHPF or CHSY1 or CHSY3 | -
N-acetylgalactosaminyl-proteoglycan 3-beta-glucuronosyltransferase (chondroitin sulfate E (GalNAc4,6diS-GlcA), precursor 3) | chondroitin sulfate E (GalNAc4,6diS-GlcA), precursor 3 + UDP-N-acetylglucosamine -> chondroitin sulfate E (GalNAc4,6diS-GlcA), precursor 4 + H+ + UDP | Golgi apparatus | 2.4.1.226 | CHPF or CHSY1 or CSGALNACT1 or CSGALNACT2 or CHSY3 | -
carbohydrate sulfotransferase (chondroitin sulfate E (GalNAc4,6diS-GlcA), precursor 4 to chondroitin sulfate E (GalNAc4,6diS-GlcA), precursor 5a) | chondroitin sulfate E (GalNAc4,6diS-GlcA), precursor 4 + PAPS -> chondroitin sulfate E (GalNAc4,6diS-GlcA), precursor 5a + H+ + PAP | Golgi apparatus | 2.8.2.- | CHST12 or CHST14 or CHST11 or CHST13 | -
carbohydrate sulfotransferase (chondroitin sulfate E (GalNAc4,6diS-GlcA), precursor 5a) | chondroitin sulfate E (GalNAc4,6diS-GlcA), precursor 5a + PAPS -> chondroitin sulfate E (GalNAc4,6diS-GlcA) proteoglycan + H+ + PAP | Golgi apparatus | 2.8.2.17 | CHST7 | -
carbohydrate sulfotransferase (chondroitin sulfate E (GalNAc4,6diS-GlcA), precursor 4 to chondroitin sulfate E (GalNAc4,6diS-GlcA), precursor 5b) | chondroitin sulfate E (GalNAc4,6diS-GlcA), precursor 4 + PAPS -> chondroitin sulfate E (GalNAc4,6diS-GlcA), precursor 5b + H+ + PAP | Golgi apparatus | 2.8.2.17, 2.8.2.33 | CHST3 or CHST7 or CHST15 | -
chondroitin sulfate E (GalNAc4,6diS-GlcA), precursor 5b sulfation | chondroitin sulfate E (GalNAc4,6diS-GlcA), precursor 5b + PAPS -> chondroitin sulfate E (GalNAc4,6diS-GlcA) proteoglycan + H+ + PAP | Golgi apparatus | - | - | 10956661
chondroitin sulfate A to chondroitin sulfate A (GalNAc4S-GlcA), B (IdoA2S-GalNAc4S), and E (GalNAc4,6diS-GlcA), precursor 1 conversion | chondroitin sulfate A (GalNAc4S-GlcA), B (IdoA2S-GalNAc4S), and E (GalNAc4,6diS-GlcA), precursor 1 + UDP-glucuronate -> chondroitin sulfate A (GalNAc4S-GlcA) and B (IdoA2S-GalNAc4S), precursor 2 + H+ + UDP | Golgi apparatus | 2.4.1.175, 2.4.1.226 | CHPF2 or CHPF or CHSY1 or CHSY3 | -
N-acetylgalactosaminyl-proteoglycan 3-beta-glucuronosyltransferase (chondroitin sulfate A (GalNAc4S-GlcA) and B (IdoA2S-GalNAc4S), precursor 2) | chondroitin sulfate A (GalNAc4S-GlcA) and B (IdoA2S-GalNAc4S), precursor 2 + UDP-N-acetylglucosamine -> chondroitin sulfate A (GalNAc4S-GlcA) and B (IdoA2S-GalNAc4S), precursor 3 + H+ + UDP | Golgi apparatus | 2.4.1.226 | CHPF or CHSY1 or CSGALNACT1 or CSGALNACT2 or CHSY3 | -
chondroitin sulfate A (GalNAc4S-GlcA) and B (IdoA2S-GalNAc4S), precursor 3 to chondroitin sulfate B (IdoA2S-GalNAc4S), precursor 4 conversion | chondroitin sulfate A (GalNAc4S-GlcA) and B (IdoA2S-GalNAc4S), precursor 3 -> chondroitin sulfate B (IdoA2S-GalNAc4S), precursor 4 | Golgi apparatus | - | - | -
carbohydrate sulfotransferase (chondroitin sulfate B) | chondroitin sulfate B (IdoA2S-GalNAc4S), precursor 4 + PAPS -> chondroitin sulfate B (IdoA2S-GalNAc4s), precursor 5 + H+ + PAP | Golgi apparatus | 2.8.2.5, 2.8.2.35 | CHST12 or CHST14 or CHST11 or CHST13 | -
chondroitin-glucuronate 5-epimerase (chondroitin sulfate B) | chondroitin sulfate B (IdoA2S-GalNAc4s), precursor 5 + PAPS -> chondroitin sulfate B - dermatan sulfate (IdoA2S-GalNAc4S) proteoglycan + H+ + PAP | Golgi apparatus | 5.1.3.19, 2.8.2.- | DSE or UST | -
carbohydrate sulfotransferase (chondroitin sulfate A (GalNAc4S-GlcA) and B (IdoA2S-GalNAc4S), precursor 3) | chondroitin sulfate A (GalNAc4S-GlcA) and B (IdoA2S-GalNAc4S), precursor 3 + PAPS -> chondroitin sulfate A (GalNAc4S-GlcA) proteoglycan + H+ + PAP | Golgi apparatus | 2.8.2.- | CHST12 or CHST14 or CHST11 or CHST13 | -
chondroitin 6-sulfotransferase | chondroitin sulfate precursor (GalNAc-GlcA-(Gal)2-Xyl-L-Ser (protein)) + 2 PAPS -> chondroitin sulfate C (GalNAc6S-GlcA) and D (GlcNAc6S-GlcA2S), precursor 1 + 2 H+ + 2 PAP | Golgi apparatus | 2.8.2.17, 2.8.2.33 | CHST3 or CHST7 or CHST15 | -
chondroitin sulfate C (GalNAc6S-GlcA) and D (GlcNAc6S-GlcA2S), precursor 1 sulfation | chondroitin sulfate C (GalNAc6S-GlcA) and D (GlcNAc6S-GlcA2S), precursor 1 + 2 PAPS -> chondroitin sulfate E (GalNAc4,6diS-GlcA), precursor 2 + 2 H+ + 2 PAP | Golgi apparatus | - | - | -
chondroitin sulfate C (GalNAc6S-GlcA) and D (GlcNAc6S-GlcA2S), precursor 1 to chondroitin sulfate C conversion | chondroitin sulfate C (GalNAc6S-GlcA) and D (GlcNAc6S-GlcA2S), precursor 1 + UDP-glucuronate -> chondroitin sulfate C (GalNAc6S-GlcA), precursor 2 + H+ + UDP | Golgi apparatus | 2.4.1.175, 2.4.1.226 | CHPF2 or CHPF or CHSY1 or CHSY3 | -
N-acetylgalactosaminyl-proteoglycan 3-beta-glucuronosyltransferase (chondroitin sulfate C (GalNAc6S-GlcA), precursor 2) | chondroitin sulfate C (GalNAc6S-GlcA), precursor 2 + UDP-N-acetylglucosamine -> chondroitin sulfate C (GalNAc6S-GlcA), precursor 3 + H+ + UDP | Golgi apparatus | 2.4.1.226 | CHPF or CHSY1 or CSGALNACT1 or CSGALNACT2 or CHSY3 | -
carbohydrate sulfotransferase (chondroitin sulfate C) | chondroitin sulfate C (GalNAc6S-GlcA), precursor 3 + PAPS -> chondroitin sulfate C (GalNAc6S-GlcA) proteoglycan + H+ + PAP | Golgi apparatus | 2.8.2.17, 2.8.2.33 | CHST3 or CHST7 or CHST15 | -
uronyl 2-sulfotransferase | chondroitin sulfate C (GalNAc6S-GlcA) and D (GlcNAc6S-GlcA2S), precursor 1 + PAPS -> chondroitin sulfate D (GlcNAc6S-GlcA2S) precursor 2 + H+ + PAP | Golgi apparatus | 2.8.2.- | UST | -
chondroitin sulfate D (GlcNAc6S-GlcA2S) precursor 2 to chondroitin sulfate D conversion | chondroitin sulfate D (GlcNAc6S-GlcA2S) precursor 2 + UDP-glucuronate -> chondroitin sulfate D (GlcNAc6S-GlcA2S), precursor 3 + H+ + UDP | Golgi apparatus | 2.4.1.175, 2.4.1.226 | CHPF2 or CHPF or CHSY1 or CHSY3 | -
N-acetylgalactosaminyl-proteoglycan 3-beta-glucuronosyltransferase (chondroitin sulfate D (GlcNAc6S-GlcA2S), precursor 3) | chondroitin sulfate D (GlcNAc6S-GlcA2S), precursor 3 + UDP-N-acetylglucosamine -> chondroitin sulfate D (GlcNAc6S-GlcA2S), precursor 4 + H+ + UDP | Golgi apparatus | 2.4.1.226 | CHPF or CHSY1 or CSGALNACT1 or CSGALNACT2 or CHSY3 | -
carbohydrate sulfotransferase (chondroitin sulfate D) | chondroitin sulfate D (GlcNAc6S-GlcA2S), precursor 4 + PAPS -> chondroitin sulfate D (GlcNAc6S-GlcA2S), precursor 5 + H+ + PAP | Golgi apparatus | 2.8.2.17, 2.8.2.33 | CHST3 or CHST7 or CHST15 | -
uronyl 2-sulfotransferase (chondroitin sulfate D (GlcNAc6S-GlcA2S), precursor 5) | chondroitin sulfate D (GlcNAc6S-GlcA2S), precursor 5 + PAPS -> chondroitin sulfate D (GlcNAc6S-GlcA2S) proteoglycan + H+ + PAP | Golgi apparatus | 2.8.2.- | UST | -
glucuronosyl-galactosyl-proteoglycan 4-alpha-N-acetylglucosaminyltransferase (3-beta-D-glucuronosyl-3-beta-D-galactosyl-4-beta-D-galactosyl-O-beta-D-xylosylprotein) | 3-beta-D-glucuronosyl-3-beta-D-galactosyl-4-beta-D-galactosyl-O-beta-D-xylosylprotein + UDP-N-acetylglucosamine -> H+ + heparan sulfate, precursor 1 + UDP | Golgi apparatus | 2.4.1.223 | EXTL3 or EXTL2 | -
exostosin glycosyltransferase (heparan sulfate, precursor 1) | heparan sulfate, precursor 1 + UDP-glucuronate -> H+ + heparan sulfate, precursor 2 + UDP | Golgi apparatus | 2.4.1.224, 2.4.1.225 | EXT2 and EXT1 | -
glucuronosyl-galactosyl-proteoglycan 4-alpha-N-acetylglucosaminyltransferase (heparan sulfate, precursor 2) | heparan sulfate, precursor 2 + UDP-N-acetylglucosamine -> H+ + heparan sulfate, precursor 3 + UDP | Golgi apparatus | 2.4.1.223, 2.4.1.224, 2.4.1.225 | (EXT2 and EXT1) or EXTL3 or EXTL1 | -
exostosin glycosyltransferase (heparan sulfate, precursor 3) | heparan sulfate, precursor 3 + UDP-glucuronate -> H+ + heparan sulfate, precursor 4 + UDP | Golgi apparatus | 2.4.1.224, 2.4.1.225 | EXT2 and EXT1 | -
glucuronosyl-galactosyl-proteoglycan 4-alpha-N-acetylglucosaminyltransferase (heparan sulfate, precursor 4) | heparan sulfate, precursor 4 + UDP-N-acetylglucosamine -> H+ + heparan sulfate, precursor 5 + UDP | Golgi apparatus | 2.4.1.223, 2.4.1.224, 2.4.1.225 | (EXT2 and EXT1) or EXTL3 or EXTL1 | -
exostosin glycosyltransferase (heparan sulfate, precursor 5) | heparan sulfate, precursor 5 + UDP-glucuronate -> H+ + heparan sulfate, precursor 6 + UDP | Golgi apparatus | 2.4.1.224, 2.4.1.225 | EXT2 and EXT1 | -
glucuronosyl-galactosyl-proteoglycan 4-alpha-N-acetylglucosaminyltransferase (heparan sulfate, precursor 6) | heparan sulfate, precursor 6 + UDP-N-acetylglucosamine -> H+ + heparan sulfate, precursor 7 + UDP | Golgi apparatus | 2.4.1.223, 2.4.1.224, 2.4.1.225 | (EXT2 and EXT1) or EXTL3 or EXTL1 | -
exostosin glycosyltransferase (heparan sulfate, precursor 7) | heparan sulfate, precursor 7 + UDP-glucuronate -> H+ + heparan sulfate, precursor 8 + UDP | Golgi apparatus | 2.4.1.224, 2.4.1.225 | EXT2 and EXT1 | -
glucuronosyl-galactosyl-proteoglycan 4-alpha-N-acetylglucosaminyltransferase (heparan sulfate, precursor 8) | heparan sulfate, precursor 8 + UDP-N-acetylglucosamine -> H+ + heparan sulfate, precursor 9 + UDP | Golgi apparatus | 2.4.1.223, 2.4.1.224, 2.4.1.225 | (EXT2 and EXT1) or EXTL3 or EXTL1 | -
[heparan sulfate]-glucosamine N-sulfotransferase (heparan sulfate, precursor 9) | 4 H2O + heparan sulfate, precursor 9 + 4 PAPS -> 4 acetate + 4 H+ + heparan sulfate, precursor 10 + 4 PAP | Golgi apparatus | 2.8.2.8 | NDST1 or NDST4 or NDST3 or NDST2 | -
heparosan-N-sulfate-D-glucuronate glucurono-5-epimerase | heparan sulfate, precursor 10 -> heparan sulfate, precursor 11 | Golgi apparatus | 5.1.3.17 | GLCE | -
heparan sulfate 2-O-sulfotransferase (heparan sulfate, precursor 11) | heparan sulfate, precursor 11 + 2 PAPS -> 2 H+ + heparan sulfate, precursor 12 + 2 PAP | Golgi apparatus | 2.8.2.- | HS2ST1 | -
heparan sulfate 6-O-sulfotransferase (heparan sulfate, precursor 12) | heparan sulfate, precursor 12 + 3 PAPS -> 3 H+ + heparan sulfate, precursor 13 + 3 PAP | Golgi apparatus | 2.8.2.- | HS6ST1 or HS6ST2 or HS6ST3 | -
heparan sulfate-glucosamine 3-sulfotransferase (heparan sulfate, precursor 13) | heparan sulfate, precursor 13 + PAPS -> H+ + heparan sulfate, precursor 14 + PAP | Golgi apparatus | 2.8.2.23 | HS3ST1 or HS3ST4 or HS3ST5 | -
heparan sulfate-glucosamine 3-sulfotransferase (heparan sulfate, precursor 14) | heparan sulfate, precursor 14 + PAPS -> H+ + heparan sulfate, precursor 15 + PAP | Golgi apparatus | 2.8.2.23, 2.8.2.29 | HS3ST2 or HS3ST4 or HS3ST5 | -
[heparan sulfate]-glucosamine 3-sulfotransferase 1 (heparan sulfate) | heparan sulfate, precursor 15 + PAPS -> H+ + heparan sulfate proteoglycan + PAP | Golgi apparatus | 2.8.2.23, 2.8.2.30 | HS3ST1 or HS3ST3B1 or HS3ST3A1 or HS3ST6 or HS3ST4 or HS3ST5 | -